Relations of Homo sapiens 1D-myo-inositol 6-phosphate(2-) in HumanCyc, through Pathway Commons
The pairs below are inferred automatically from reactions and complexes. Any citations are for those, not for the pair itself.

1D-myo-inositol 6-phosphate(2-) is used to produce myo-inositol.